Fenofibrate (part 1 of 2)
Mus musculus, Comparative Toxicogenomics Database, MeSH D011345

Fenofibrate results in increased expression of mRNA:
- Arih1, Asb6, Ate1, Atg12, Atg7, Brcc3, Canx, Cblb, Cnot4, Dcun1d1, Dnaja2, Dnaja3, Dnajb6, Dnajc14, Dnajc19, Dnajc2, Dnajc3, Dnajc5, Enc1, Fbxo21, Fbxo3, Fbxo30, Fbxo9, Fkbp15, Fkbp8, Grpel2, Hectd1, Hsp90aa1, Hsp90ab1, Hsp90b1, Hspa4l, Hspa8, Hspa9, Hspb1, Hspb8, Hsph1, Map1lc3a, Mgrn1, Nedd4, Pja2, Ppp1r15b, Prkab2, Psmb2, Psmc6, Psmd4, Rabgef1, Rnf125, Rnf14, Rnf19a, Sec63, Senp2, Smpd3, Socs6, Spop, Topors, Tor1b, Tor3a, Trip12, Ube2q2, Ube2w, Ube3a, Ubr2, Uri1, Usp1, Usp10, Usp22, Usp38, Usp7, Usp9x, Uspl1, Vcpip1, Wsb2 (PMID 21318169)
- Acaa1a, Acadm, Acot1, Cox6b2, Crat, Cyp2b10, Cyp2b9, Cyp4a12b, Cyp4a14, Decr1, Ech1, Eci1, Ehhadh, Fabp4, Gstt2, Hmgcs1, Lgals1, Lpl, Mgll, Mgst3, Mrap, Ndufab1, Nsdhl, Pltp, Rad51b, Raet1e, Rdh16, Retsat, S100a10, Slc27a1, Vnn1 (PMID 11798191)
- Abcb4, Abcd3, Acacb, Acadvl, Acox1, Acsl1, Acsl4, Acsl5, Aldh1a2, Angptl4, Cd36, Cpt1a, Dbi, Fabp1, Fabp2, Fasn, Hadha, Hadhb, Hif1a, Hsd17b4, Ly6d, Pdk4, Scd1, Slc27a2 (PMID 17118139)
- Acaca, Acly, Cyp4a10, Elovl6, Fdft1, Hmgcr, Lss, Me1, Scd1, Scd2, Sqle, Srebf1 (PMID 23063693)
- Abca1, Nr1h3, Ppard, Pparg (PMID 19201410)
- Fbxo32, Foxo1, Trim63 (PMID 33408297)
- Il6, Tnf (PMID 39442682)
- Slc27a4, Ucp2 (PMID 24752549)
- Acadl (PMID 17690133)
- Adipor2 (PMID 16306350)
- Nr0b2 (PMID 19593819)
- Ppara (PMID 19124612)
- Sort1 (PMID 24986865)

Fenofibrate results in decreased expression of mRNA:
- Anapc11, Cish, Cyld, Dnajb4, Fbxo36, Hspa13, Itch, Lnx1, Lrsam1, Pdrg1, Ppp3ca, Prkab1, Dnajc27, Rbx1, Rnf144b, Socs7, Uba5, Ube2r2, Urm1, Usp36, Wsb1 (PMID 21318169)
- Apoa4, C9, Chid1, Dmd, Egfr, Foxq1, H2-Eb1, Hsd3b5, Id2, Klf10, Lifr, Lyz2, Orm2, Phlda1, Ramp2, Saa1, Saa2, Saa3, Serpina3k, St3gal4 (PMID 11798191)
- Mc1r, Mitf, Tyr (PMID 23872139)
- Ccl2, Tnf (PMID 18356826)
- Apoc3 (PMID 24752549)

Fenofibrate results in increased expression of protein:
- Ankrd1, Ccn1, Ccn2, Ccna1, Ccnd1, Cyp4a14, Gpt, Mki67, Pcna (PMID 39442682)
- Acox1, Acsl1, Lpl, Ppara, Slc27a4, Ucp2 (PMID 24752549)
- Fbxo32, Foxo1, Trim63 (PMID 33408297)
- Hmox1, Sirt1 (PMID 34520103)
- Abca1 (PMID 19201410)

Fenofibrate results in decreased expression of protein:
- Ccl2, Tnf (PMID 18356826)
- Mitf (PMID 23872139)

Fenofibrate results in increased activity of protein:
- Nr1i3, Ppara (PMID 30203046)
- Nfe2l2 (PMID 30114225)

Fenofibrate affects the localization of protein:
- Nr1i3 (PMID 17962186)
- Yap1 (PMID 39442682)

Fenofibrate results in decreased activity of protein:
- Scarb1 (PMID 17533223)
- Stat5b (PMID 30114225)

Fenofibrate affects the expression of mRNA:
- Brap (PMID 21318169)

Interactions in context:
- NR1H2 gene mutant form inhibits the reaction [Fenofibrate results in increased expression of ACACA mRNA] (PMID 23063693)
- NR1H3 gene mutant form inhibits the reaction [Fenofibrate results in increased expression of ACACA mRNA] (PMID 23063693)
- PPARA gene mutant form inhibits the reaction [Fenofibrate results in increased expression of ACACA mRNA] (PMID 23063693)
- NR1H2 gene mutant form affects the reaction [Fenofibrate results in increased expression of ACACB mRNA] (PMID 23063693)
- NR1H3 gene mutant form affects the reaction [Fenofibrate results in increased expression of ACACB mRNA] (PMID 23063693)
- PPARA gene mutant form inhibits the reaction [Fenofibrate results in increased expression of ACACB mRNA] (PMID 23063693)
- PPARA protein affects the reaction [Fenofibrate results in increased expression of ACADM mRNA] (PMID 33408297)
- PPARA gene mutant form inhibits the reaction [Fenofibrate results in increased expression of ACLY mRNA] (PMID 23063693)
- Fenofibrate inhibits the reaction [Zoledronic Acid results in decreased expression of ACOX1 mRNA] (PMID 28871336)
- NR1H2 gene mutant form inhibits the reaction [Fenofibrate results in increased expression of ACOX1 mRNA] (PMID 23063693)
- NR1H3 gene mutant form inhibits the reaction [Fenofibrate results in increased expression of ACOX1 mRNA] (PMID 23063693)
- PPARA gene mutant form inhibits the reaction [Fenofibrate results in increased expression of ACOX1 mRNA] (PMID 24752549, 24986865)
- PPARA gene mutant form inhibits the reaction [Fenofibrate results in increased expression of ACOX1 protein] (PMID 24752549)
- Fenofibrate inhibits the reaction [Zoledronic Acid results in decreased expression of ACOX2 mRNA] (PMID 28871336)
- PPARA gene mutant form inhibits the reaction [Fenofibrate results in increased expression of ACSL1 mRNA] (PMID 24752549)
- PPARA gene mutant form inhibits the reaction [Fenofibrate results in increased expression of ACSL1 protein] (PMID 24752549)
- Fenofibrate inhibits the reaction [Zoledronic Acid results in increased expression of ACTA2 protein] (PMID 28871336)
- Fenofibrate affects the reaction [[AHR protein affects the susceptibility to AGT protein] which affects the expression of EDN1 mRNA] (PMID 31016362)
- Fenofibrate affects the reaction [[AHR protein affects the susceptibility to AGT protein] which affects the expression of JUN mRNA] (PMID 31016362)
- Fenofibrate inhibits the reaction [AHR protein affects the reaction [AGT protein results in increased expression of COL1A1 mRNA]] (PMID 31016362)
- Fenofibrate inhibits the reaction [AHR protein affects the reaction [AGT protein results in increased expression of COL3A1 mRNA]] (PMID 31016362)
- Fenofibrate inhibits the reaction [AHR protein affects the reaction [AGT protein results in increased expression of VEGFA protein]] (PMID 31016362)
- Fenofibrate inhibits the reaction [tyloxapol results in decreased expression of ALB mRNA] (PMID 37076581)
- PPARA protein affects the reaction [Fenofibrate results in decreased expression of ANAPC11 mRNA] (PMID 21318169)
- APOA2 protein alternative form affects the reaction [Fenofibrate results in increased expression of ANKRD1 protein] (PMID 39442682)
- Fenofibrate promotes the reaction [APOA1 protein results in increased secretion of Lipids] (PMID 19201410)
- PPARA protein affects the reaction [Fenofibrate promotes the reaction [APOA1 protein results in increased secretion of Lipids]] (PMID 19201410)
- PPARA protein affects the reaction [Fenofibrate results in increased expression of ARIH1 mRNA] (PMID 21318169)
- [PPARA protein affects the susceptibility to Fenofibrate] which affects the expression of ASB6 mRNA (PMID 21318169)
- PPARA protein affects the reaction [Fenofibrate results in increased expression of ATE1 mRNA] (PMID 21318169)
- [Fenofibrate co-treated with Diethylnitrosamine] results in increased expression of ATF3 mRNA (PMID 18978307)
- PPARA protein affects the reaction [Fenofibrate results in increased expression of ATG12 mRNA] (PMID 21318169)
- Fenofibrate inhibits the reaction [tyloxapol results in decreased expression of ATG7 protein] (PMID 36905866)
- PPARA protein affects the reaction [Fenofibrate results in increased expression of ATG7 mRNA] (PMID 21318169)
- Fenofibrate inhibits the reaction [tyloxapol results in decreased expression of BECN1 protein] (PMID 36905866)
- PPARA protein affects the reaction [Fenofibrate affects the expression of BRAP mRNA] (PMID 21318169)
- [PPARA protein affects the susceptibility to Fenofibrate] which affects the expression of BRCC3 mRNA (PMID 21318169)
- PPARA protein affects the reaction [Fenofibrate results in increased expression of CANX mRNA] (PMID 21318169)
- Fenofibrate inhibits the reaction [Cyclophosphamide results in increased cleavage of CASP3 protein] (PMID 38278497)
- Fenofibrate inhibits the reaction [Cyclophosphamide results in decreased activity of CAT protein] (PMID 38278497)
- PPARA protein affects the reaction [Fenofibrate results in increased expression of CBLB mRNA] (PMID 21318169)
- Fenofibrate inhibits the reaction [Lipopolysaccharides results in increased expression of CCL2 mRNA] (PMID 16306350)
- Fenofibrate inhibits the reaction [Lipopolysaccharides results in increased secretion of CCL2 protein] (PMID 15968640)
- [Galactose co-treated with Fenofibrate] results in increased expression of CCN1 protein (PMID 39442682)
- [Fenofibrate co-treated with Diethylnitrosamine] results in increased expression of CCND1 mRNA (PMID 18978307)
- PPARA protein affects the reaction [Fenofibrate results in decreased expression of CISH mRNA] (PMID 21318169)
- Fenofibrate inhibits the reaction [Cyclophosphamide results in increased expression of CKMB protein] (PMID 38278497)
- PPARA protein affects the reaction [Fenofibrate results in increased expression of CNOT4 mRNA] (PMID 21318169)
- Fenofibrate inhibits the reaction [[Methionine deficiency co-treated with Choline deficiency] results in increased expression of COL1A1 mRNA] (PMID 19593819)
- Fenofibrate inhibits the reaction [TGFB1 protein results in increased expression of COL1A1 mRNA] (PMID 19593819)
- Fenofibrate inhibits the reaction [Zoledronic Acid results in increased expression of COL1A1 mRNA] (PMID 28871336)
- NR0B2 protein inhibits the reaction [Fenofibrate inhibits the reaction [TGFB1 protein results in increased expression of COL1A1 mRNA]] (PMID 19593819)
- NR0B2 protein promotes the reaction [Fenofibrate inhibits the reaction [[Methionine deficiency co-treated with Choline deficiency] results in increased expression of COL1A1 mRNA]] (PMID 19593819)
- Fenofibrate inhibits the reaction [Zoledronic Acid results in increased expression of COL3A1 mRNA] (PMID 28871336)
- Fenofibrate inhibits the reaction [Zoledronic Acid results in increased expression of COL4A1 mRNA] (PMID 28871336)
- Fenofibrate inhibits the reaction [Zoledronic Acid results in decreased expression of CPT1A mRNA] (PMID 28871336)
- Fenofibrate inhibits the reaction [Zoledronic Acid results in decreased expression of CPT2 mRNA] (PMID 28871336)
- PPARA protein affects the reaction [Fenofibrate results in decreased expression of CYLD mRNA] (PMID 21318169)
- NR1H2 gene mutant form inhibits the reaction [Fenofibrate results in increased expression of CYP4A10 mRNA] (PMID 23063693)
- NR1H3 gene mutant form inhibits the reaction [Fenofibrate results in increased expression of CYP4A10 mRNA] (PMID 23063693)
- PPARA gene mutant form inhibits the reaction [Fenofibrate results in increased expression of CYP4A10 mRNA] (PMID 23063693)
- [Methionine deficiency co-treated with Choline deficiency co-treated with Fenofibrate] results in increased expression of CYP4A14 mRNA (PMID 19593819)
- NR0B2 protein promotes the reaction [[Methionine deficiency co-treated with Choline deficiency co-treated with Fenofibrate] results in increased expression of CYP4A14 mRNA] (PMID 19593819)
- NR1H2 gene mutant form inhibits the reaction [Fenofibrate results in increased expression of CYP4A14 mRNA] (PMID 23063693)
- NR1H3 gene mutant form inhibits the reaction [Fenofibrate results in increased expression of CYP4A14 mRNA] (PMID 23063693)
- PPARA gene mutant form inhibits the reaction [Fenofibrate results in increased expression of CYP4A14 mRNA] (PMID 23063693)
- PPARA protein affects the reaction [Fenofibrate results in increased expression of DNAJA2 mRNA] (PMID 21318169)
- PPARA protein affects the reaction [Fenofibrate results in decreased expression of DNAJB4 mRNA] (PMID 21318169)
- PPARA protein affects the reaction [Fenofibrate results in increased expression of DNAJB6 mRNA] (PMID 21318169)
- [PPARA protein affects the susceptibility to Fenofibrate] which affects the expression of DNAJC14 mRNA (PMID 21318169)
- [PPARA protein affects the susceptibility to Fenofibrate] which affects the expression of DNAJC19 mRNA (PMID 21318169)
- [PPARA protein affects the susceptibility to Fenofibrate] which affects the expression of DNAJC2 mRNA (PMID 21318169)
- PPARA protein affects the reaction [Fenofibrate results in increased expression of DNAJC3 mRNA] (PMID 21318169)
- PPARA protein affects the reaction [Fenofibrate results in increased expression of DNAJC5 mRNA] (PMID 21318169)
- NR1H2 gene mutant form inhibits the reaction [Fenofibrate results in increased expression of ELOVL6 mRNA] (PMID 23063693)
- NR1H3 gene mutant form inhibits the reaction [Fenofibrate results in increased expression of ELOVL6 mRNA] (PMID 23063693)
- PPARA gene mutant form inhibits the reaction [Fenofibrate results in increased expression of ELOVL6 mRNA] (PMID 23063693)
- PPARA protein affects the reaction [Fenofibrate results in increased expression of ENC1 mRNA] (PMID 21318169)
- Fenofibrate inhibits the reaction [[Methionine deficiency co-treated with Choline deficiency] results in increased expression of FAS mRNA] (PMID 19593819)
- NR0B2 protein promotes the reaction [Fenofibrate inhibits the reaction [[Methionine deficiency co-treated with Choline deficiency] results in increased expression of FAS mRNA]] (PMID 19593819)
- NR1H2 gene mutant form inhibits the reaction [Fenofibrate results in increased expression of FASN mRNA] (PMID 23063693)
- NR1H3 gene mutant form inhibits the reaction [Fenofibrate results in increased expression of FASN mRNA] (PMID 23063693)
- PPARA gene mutant form inhibits the reaction [Fenofibrate results in increased expression of FASN mRNA] (PMID 23063693)
- PPARA protein affects the reaction [Fenofibrate results in increased expression of FBXO3 mRNA] (PMID 21318169)
- PPARA protein affects the reaction [Fenofibrate results in increased expression of FBXO30 mRNA] (PMID 21318169)
- Lovastatin promotes the reaction [Fenofibrate results in increased expression of FBXO32 protein] (PMID 33408297)
- PPARA protein affects the reaction [Fenofibrate results in increased expression of FBXO32 mRNA] (PMID 33408297)
- NR1H2 gene mutant form inhibits the reaction [Fenofibrate results in increased expression of FDFT1 mRNA] (PMID 23063693)
- NR1H3 gene mutant form inhibits the reaction [Fenofibrate results in increased expression of FDFT1 mRNA] (PMID 23063693)
- PPARA promotes the reaction [Fenofibrate results in decreased expression of FGA mRNA] (PMID 10216095)
- [PPARA protein affects the susceptibility to Fenofibrate] which affects the expression of FKBP15 mRNA (PMID 21318169)
- Fenofibrate inhibits the reaction [Zoledronic Acid results in increased expression of FN1 protein] (PMID 28871336)
- Lovastatin promotes the reaction [Fenofibrate results in increased expression of FOXO1 protein] (PMID 33408297)
- PPARA protein affects the reaction [Fenofibrate results in increased expression of FOXO1 mRNA] (PMID 33408297)
- Fenofibrate inhibits the reaction [tyloxapol results in decreased expression of GCLC protein] (PMID 36905866)
- Fenofibrate inhibits the reaction [tyloxapol results in increased expression of GPT protein] (PMID 36905866)
- Fenofibrate inhibits the reaction [triptolide results in increased expression of GPX1 mRNA] (PMID 31241159)
- Fenofibrate inhibits the reaction [triptolide results in increased expression of GPX2 mRNA] (PMID 31241159)
- Fenofibrate inhibits the reaction [triptolide results in increased expression of GPX3 mRNA] (PMID 31241159)
- Fenofibrate inhibits the reaction [triptolide results in increased expression of GPX4 mRNA] (PMID 31241159)
- PPARA protein affects the reaction [Fenofibrate results in increased expression of GRPEL2 mRNA] (PMID 21318169)
- [PPARA protein affects the susceptibility to Fenofibrate] which affects the expression of HECTD1 mRNA (PMID 21318169)
- Fenofibrate inhibits the reaction [triptolide results in increased expression of HES1 mRNA] (PMID 31241159)
- NR1H2 gene mutant form inhibits the reaction [Fenofibrate results in increased expression of HMGCR mRNA] (PMID 23063693)
- NR1H3 gene mutant form inhibits the reaction [Fenofibrate results in increased expression of HMGCR mRNA] (PMID 23063693)
- [Fenofibrate co-treated with Diethylnitrosamine] results in increased expression of HRAS mRNA (PMID 18978307)
- PPARA protein affects the reaction [Fenofibrate results in increased expression of HSP90AA1 mRNA] (PMID 21318169)
- PPARA protein affects the reaction [Fenofibrate results in increased expression of HSP90AB1 mRNA] (PMID 21318169)
- PPARA protein affects the reaction [Fenofibrate results in decreased expression of HSPA13 mRNA] (PMID 21318169)
- PPARA protein affects the reaction [Fenofibrate results in increased expression of HSPA4L mRNA] (PMID 21318169)
- PPARA protein affects the reaction [Fenofibrate results in increased expression of HSPA8 mRNA] (PMID 21318169)
- PPARA protein affects the reaction [Fenofibrate results in increased expression of HSPA9 mRNA] (PMID 21318169)
- PPARA protein affects the reaction [Fenofibrate results in increased expression of HSPB1 mRNA] (PMID 21318169)
- [PPARA protein affects the susceptibility to Fenofibrate] which affects the expression of HSPB8 mRNA (PMID 21318169)
- PPARA protein affects the reaction [Fenofibrate results in increased expression of HSPH1 mRNA] (PMID 21318169)
- Fenofibrate inhibits the reaction [Lipopolysaccharides results in increased expression of ICAM1 mRNA] (PMID 21300114)
- Fenofibrate inhibits the reaction [Lipopolysaccharides results in increased secretion of IL12B protein] (PMID 15968640)
- [Fenofibrate co-treated with Alitretinoin] inhibits the reaction [Lipopolysaccharides results in increased secretion of IL1B protein] (PMID 15968640)
- Fenofibrate inhibits the reaction [Cyclophosphamide results in increased expression of IL1B protein] (PMID 38278497)
- Fenofibrate inhibits the reaction [Lipopolysaccharides results in increased expression of IL1B mRNA] (PMID 21300114)
- Fenofibrate inhibits the reaction [Lipopolysaccharides results in increased secretion of IL1B protein] (PMID 15968640)
- Fenofibrate inhibits the reaction [triptolide results in increased expression of IL1B mRNA] (PMID 31241159)
- [Fenofibrate co-treated with Alitretinoin] inhibits the reaction [Lipopolysaccharides results in increased secretion of IL6 protein] (PMID 15968640)
- Fenofibrate inhibits the reaction [Cyclophosphamide results in increased expression of IL6 protein] (PMID 38278497)
- Fenofibrate inhibits the reaction [Lipopolysaccharides results in increased expression of IL6 mRNA] (PMID 21300114)
- Fenofibrate inhibits the reaction [Lipopolysaccharides results in increased expression of IL6 protein] (PMID 21300114)
- Fenofibrate inhibits the reaction [Lipopolysaccharides results in increased secretion of IL6 protein] (PMID 15968640)
- Fenofibrate inhibits the reaction [[Methionine deficiency co-treated with Choline deficiency] results in increased expression of IL6 mRNA] (PMID 19593819)
- Fenofibrate inhibits the reaction [TGFB1 protein results in increased expression of IL6 mRNA] (PMID 19593819)
- Fenofibrate inhibits the reaction [triptolide results in increased expression of IL6 mRNA] (PMID 31241159)
- Fenofibrate inhibits the reaction [tyloxapol results in increased expression of IL6 mRNA] (PMID 37076581)
- Fenofibrate promotes the reaction [Dextran Sulfate results in increased expression of IL6 protein] (PMID 25035112)
- NR0B2 protein inhibits the reaction [Fenofibrate inhibits the reaction [TGFB1 protein results in increased expression of IL6 mRNA]] (PMID 19593819)
- NR0B2 protein promotes the reaction [Fenofibrate inhibits the reaction [[Methionine deficiency co-treated with Choline deficiency] results in increased expression of IL6 mRNA]] (PMID 19593819)
- PPARA protein affects the reaction [Fenofibrate results in decreased expression of ITCH mRNA] (PMID 21318169)
- [Fenofibrate co-treated with Diethylnitrosamine] results in increased expression of JUN mRNA (PMID 18978307)
- Fenofibrate inhibits the reaction [tyloxapol results in increased expression of KEAP1 protein] (PMID 36905866)
- [Fenofibrate co-treated with Diethylnitrosamine] results in increased expression of KRT18 protein (PMID 18978307)
- [Fenofibrate co-treated with Diethylnitrosamine] results in increased expression of KRT8 protein (PMID 18978307)
- PPARA protein affects the reaction [Fenofibrate results in decreased expression of LNX1 mRNA] (PMID 21318169)
- PPARA gene mutant form inhibits the reaction [Fenofibrate results in increased expression of LPL mRNA] (PMID 24752549)
- PPARA gene mutant form inhibits the reaction [Fenofibrate results in increased expression of LPL protein] (PMID 24752549)
